Methane metabolism in Corynebacterium striatum
Subsystem of iCstr1115FB23 (BioModels MODEL2304270002), a genome-scale metabolic model of Corynebacterium striatum. It holds 16 reactions and 28 genes.

reaction | equation | compartment | EC | gene rule | PMID
ACKr: Acetate kinase | Acetate + ATP ⇌ Acetyl phosphate + ADP | default | 2.7.2.1, 2.7.2.15 | purT or I6I72_RS09055 | -
PTAr: Phosphotransacetylase | Acetyl-CoA + Phosphate ⇌ Acetyl phosphate + Coenzyme A | default | 2.3.1.8 | pta | -
ALDD1: Aldehyde dehydrogenase  formaldehyde  NAD | Formaldehyde + H2O + Nicotinamide adenine dinucleotide → Formate + 2 H+ + Nicotinamide adenine dinucleotide - reduced | default | 1.2.1.46 | I6I72_RS01225 or I6I72_RS05650 | -
FDH: Formate dehydrogenase | Formate + Nicotinamide adenine dinucleotide → CO2 + Nicotinamide adenine dinucleotide - reduced | default | 1.2.1.2 | fdhD or (I6I72_RS01990 and fdnG) | -
DHAK: Dihydroxyacetone kinase | ATP + Dihydroxyacetone → ADP + Dihydroxyacetone phosphate + H+ | default | 2.7.1.29 | I6I72_RS11130 | -
FBA: Fructose-bisphosphate aldolase | D-Fructose 1,6-bisphosphate ⇌ Dihydroxyacetone phosphate + Glyceraldehyde 3-phosphate | default | 4.1.2.13 | fbaA | -
HPYRRx: Hydroxypyruvate reductase (NADH) | H+ + Hydroxypyruvate + Nicotinamide adenine dinucleotide - reduced → (R)-Glycerate + Nicotinamide adenine dinucleotide | default | 1.1.1.26, 1.1.1.29, 1.1.1.81 | I6I72_RS10645 | -
GLYCK2: Glycerate kinase | ATP + (R)-Glycerate → D-Glycerate 2-phosphate + ADP + H+ | default | 2.7.1.165, 2.7.1.31 | I6I72_RS12845 or I6I72_RS11950 | -
ENO: Enolase | D-Glycerate 2-phosphate ⇌ H2O + Phosphoenolpyruvate | default | 4.2.1.11 | eno | -
PPC: Phosphoenolpyruvate carboxylase | CO2 + H2O + Phosphoenolpyruvate → H+ + Oxaloacetate + Phosphate | default | 4.1.1.31 | ppc | -
MDH: Malate dehydrogenase | L-Malate + Nicotinamide adenine dinucleotide ⇌ H+ + Nicotinamide adenine dinucleotide - reduced + Oxaloacetate | default | 1.1.1.299, 1.1.1.37 | I6I72_RS10545 or I6I72_RS10845 or I6I72_RS13455 | -
PGM: Phosphoglycerate mutase | D-Glycerate 2-phosphate ⇌ 3-Phospho-D-glycerate | default | 5.4.2.1, 5.4.2.11, 5.4.2.12 | I6I72_RS08410 or I6I72_RS10695 or I6I72_RS05350 | -
PGCD: Phosphoglycerate dehydrogenase | 3-Phospho-D-glycerate + Nicotinamide adenine dinucleotide → 3-Phosphohydroxypyruvate + H+ + Nicotinamide adenine dinucleotide - reduced | default | 1.1.1.95 | I6I72_RS10645 or serA | -
PSERT: Phosphoserine transaminase | 3-Phosphohydroxypyruvate + L-Glutamate → 2-Oxoglutarate + O-Phospho-L-serine | default | 2.6.1.52 | serC | -
PSP_L: Phosphoserine phosphatase (L-serine) | H2O + O-Phospho-L-serine → Phosphate + L-Serine | default | 3.1.3.3 | I6I72_RS00585 or (I6I72_RS07045 and I6I72_RS05305 and serB) | -
GHMT2r: Glycine hydroxymethyltransferase, reversible | L-Serine + 5,6,7,8-Tetrahydrofolate ⇌ Glycine + H2O + 5,10-Methylenetetrahydrofolate | default | 2.1.2.1 | glyA | -